2-Oxohex-trans-4-enoate (cpd04140) in ModelSEED biochemistry

formula C6H7O3, charge -1, mass 127.0; SMILES C/C=C/CC(=O)C(=O)[O-]; InChIKey XGNKMQBCAVIQOR-NSCUHMNNSA-M

Synonyms: (4E)-2-Oxohexenoic acid

KEGG C06761

Formed in:
- H2O + 2-Hydroxy-5-methyl-cis,cis-muconic semialdehyde => Formate + H+ + 2-Oxohex-trans-4-enoate (rxn03608, EC 3.7.1.9)
Consumed in:
- H2O + 2-Oxohex-trans-4-enoate <=> 4-Hydroxy-2-oxohexanoate (rxn03609, EC 4.2.1.80)